SCG3: pathway-derived functional interactions
Reactome functional interaction network. Organism: Homo sapiens.

SCG3 acts on and is acted on by [activation, catalysis, same complex, shared input] FAM20C.
SCG3 is acted on by [activation] FAM20A.
SCG3 is acted on by [expression control] HOXA9.